JP-1302
organism not stated, Comparative Toxicogenomics Database, MeSH C518829

Interactions in context:
- JP-1302 binds to and results in decreased activity of ADRA2C protein (PMID 19429072)
